# Lyconnotine
KEGG compound C09881

[Properties]
* Formula: C17H25NO3
* Exact mass: 291.1834
* Mol weight: 291.38

[Cross-references]
* CAS: 6900-93-2
* PubChem: 12067
* ChEBI: 6595
* KNApSAcK: C00001947 C00028509
* NIKKAJI: J15.658B
